Ortholog: N-substituted formamide deformylase
KEGG ortholog K07047
Symbol: nfdA
EC: 3.5.1.91

[Functional classification]
  KEGG Orthology (KO) > Not Included in Pathway or Brite > Unclassified: metabolism > Enzymes with EC numbers
  Enzymes > 3. Hydrolases > 3.5  Acting on carbon-nitrogen bonds, other than peptide bonds > 3.5.1  In linear amides > 3.5.1.91  N-substituted formamide deformylase

[Cross-references]
  COG: COG1574
  GO: 0033966

[References]
  Fukatsu H et al. Amine-synthesizing enzyme N-substituted formamide deformylase: screening, purification, characterization, and gene cloning. Proc Natl Acad Sci U S A 101:13726-31 (2004) doi:10.1073/pnas.0405082101
